Curated chemical-gene interactions, Comparative Toxicogenomics Database
Organism: Mus musculus

The compound results in decreased expression of mRNA:
- Bace1 (PMID 24462621)

The compound results in decreased expression of protein:
- Bace1 (PMID 24462621)

Interactions in context:
- 3-(6-isobutyl-9-methoxy-1,4-dioxo-1,2,3,4,6,7,12,12a-octahydropyrazino(1',2'-1,6)pyrido(3,4-b)indol-3-yl)propionic acid tert-butyl ester inhibits the reaction [ABCG2 protein results in increased transport of the compound] (PMID 34062171)
- ABCG2 protein affects the uptake of the compound (PMID 34062171)
- ABCG2 protein results in increased transport of the compound (PMID 34062171)

Effects on cell and tissue processes:
- 3-(6-isobutyl-9-methoxy-1,4-dioxo-1,2,3,4,6,7,12,12a-octahydropyrazino(1',2'-1,6)pyrido(3,4-b)indol-3-yl)propionic acid tert-butyl ester inhibits the reaction [[ABCG2 protein results in increased xenobiotic transport] which results in increased transport of the compound], in Madin Darby Canine Kidney Cells (PMID 34062171)
- [ABCG2 protein results in increased xenobiotic transport] which results in increased transport of the compound, in Madin Darby Canine Kidney Cells (PMID 34062171)

Compound: tolfenamic acid (MeSH C009500)
